# Aldehyde dehydrogenase [NAD(P)+] (Aldehyde dehydrogenase, aldh3b1, UniProt Q7ZU10)

Organism: not recorded

## Reactions catalysed
Methylimidazole acetaldehyde + NAD + Water => Methylimidazoleacetic acid + NADH + Hydrogen Ion
Phenylacetaldehyde + NAD + Water <=> Phenylacetic acid + NADH + Hydrogen Ion
4-Hydroxyphenylacetaldehyde + NAD + Water <=> p-Hydroxyphenylacetic acid + NADH + Hydrogen Ion
Homovanillin + NADP + Water => Homovanillic acid + NADPH + Hydrogen Ion
3,4-Dihydroxyphenylacetaldehyde + NAD + Water => 3,4-Dihydroxybenzeneacetic acid + NADH + Hydrogen Ion
3,4-Dihydroxymandelaldehyde + NAD + Water <=> 3,4-Dihydroxymandelic acid + NADH + Hydrogen Ion
3-Methoxy-4-hydroxyphenylglycolaldehyde + NAD + Water => Vanillylmandelic acid + NADH + Hydrogen Ion